Text mining of the figure suggests these Homo sapiens genes: WNT1, WNT2, WNT2B, WNT3, WNT3A, WNT4, WNT6, WNT7A, WNT7B, WNT8A, WNT8B, WNT9A, WNT9B, WNT10A, WNT10B, WNT11, WNT16, WNT5A, WNT5B, TGFB1, TGFB2, TGFB3, SMAD1, SMAD4, SMAD5, SMAD6, SMAD7, SMAD9, SMAD2, SMAD3, CASR, PRKAA1, PRKAA2, PRKAB1, PRKAB2, PRKAG1, PRKAG2, PRKAG3, MTOR, PIK3CA, PIK3CB, PIK3CD, PIK3CG, PIK3R3, PIK3R4, PIK3R5, PIK3R6, PIK3R1, PIK3R2, AKT1, AKT2, AKT3, MAPK1, MAPK3, MAPK11, MAPK12, MAPK13, MAPK14, MAPK8, MAPK9, MAPK10, EPHB2

Caption: Effects of strontium ions on the process of bone regeneration. During osteogenesis, Sr2+ activates the CaSR, which subsequently triggers downstream signaling cascades, including the Wnt/β-catenin, TGFβ/SMAD, and MAPK/ERK pathways, to promote osteogenic differentiation of cells. Furthermore, by activating the AMPK/mTOR/LC3B-II signaling pathway, Sr2+ enhances cellular autophagy, thereby effectively delaying cellular senescence
Paper: Harnessing strontium in regenerative dentistry: progress and perspectives. Wenjing Zhang, et al. Front Bioeng Biotechnol. 2025 Nov 21;13(NA). PMC12678298, F3
Pathway figure: Strontium ions on the process of bone regeneration
